Possible Homo sapiens genes, matched automatically to the figure's text: ACE2, ANGPT1, ANGPT2, MYD88, FOXO1

Caption: Three mechanisms suggested for the effects of statins and ACEis/ARBs in preventing severe pulmonary disease in COVID-19. (1) Under normal conditions the Tie-2 receptor is continuously activated by Angiopoetin-1 (Angpt-1), which in turn activates Akt-kinase, leading to phosphorylation and hence inhibition of the transcription factor Foxo1. Unphosphorylated or active Foxo1 initiates the transcription of genes leading to increased inflammation, decreased endothelial barrier integrity, and hypercoagulability. Angpt-2 is a partial antagonist of the Tie-2 receptor, stimulating inflammation, endothelial dysfunction and hypercoagulability. COVID-19 infection and ARDS are associated with increased Angpt-2 levels in blood, whereas statins simulate the Angpt-1 pathways. (2) The RAS system activates angiotensin-1 receptors (AT1R), stimulating inflammation, hypercoagulability, and endothelial permeability. The Ang II-ACE2-Ang(1–7)-Mas receptor pathway counteracts the effects of this RAS system. COVID-19 enters the cell through ACE2 receptors, thereby decreasing these membrane-bound receptors, and relatively stimulating the RAS system. ACEis/ARBs inhibit the RAS system, while concomitantly increasing ACE-2 expression, which protects against ARDS. Statins also increase ACE-2 expression. (3) In ARDS, there is an increase in the activation of the MyD88-NFkB inflammatory pathway. Statins preserve MyD88 at normal levels and downregulate NFkB. Black lines = stimulating effects; red lines = inhibiting effects.
Paper: The Effects of ARBs, ACEis, and Statins on Clinical Outcomes of COVID-19 Infection Among Nursing Home Residents. Anton De Spiegeleer, et al. J Am Med Dir Assoc. 2020 Jul;21(7):909-914.e2. PMC7294267, F1
Pathway figure: Three mechanisms suggested for the effects of statins and ACEis/ARBs in preventing severe pulmonary disease in COVID-19
